Pyridoxine 5'-phosphate biosynthesis in Delftia acidovorans (strain DSM 14801 / SPH-1)

Class: Cofactor biosynthesis

Sub-pathway: pyridoxine 5'-phosphate from D-erythrose 4-phosphate
Step 3 of 5: Phosphoserine aminotransferase, gene serC (Daci_4720), UniProt A9BM04, EC 2.6.1.52
  O-phospho-L-serine + 2-oxoglutarate = 3-phosphooxypyruvate + L-glutamate [RHEA:14329]
  4-(phosphooxy)-L-threonine + 2-oxoglutarate = (R)-3-hydroxy-2-oxo-4-phosphooxybutanoate + L-glutamate [RHEA:16573]
  Cofactors: pyridoxal 5'-phosphate
  Location: Cytoplasm
  Function: Catalyzes the reversible conversion of 3-phosphohydroxypyruvate to phosphoserine and of 3-hydroxy-2-oxo-4-phosphonooxybutanoate to phosphohydroxythreonine.
  Evidence for the pathway: by sequence model
